Reaction: NADP+ + Sorbitol <-> H+ + NADPH + alpha-D-Glucose (SABIO-RK)
Pathways: Fructose and mannose metabolism; Metabolic pathways
KEGG Reaction: R01787